Reaction: H2O + O2 + 6-Mercaptopurine <-> H2O2 + 6-Sulfanylidene-7,9-dihydro-3H-purin-8-one (SABIO-RK)

Homo sapiens: xanthine oxidase (EC 1.17.3.2), XDH (P47989). Source: Xanthine oxidase from human liver: purification and characterization (PMID 3010873).
  - O2 + 6-Mercaptopurine + H2O => H2O2 + 6-Sulfanylidene-7,9-dihydro-3H-purin-8-one; tissue liver; rate law Michaelis-Menten; pH 6.8, 37 °C; Km(6-Mercaptopurine) 1.6e-05 ± 2e-06 M, Vmax 1.2e-05 ± 6e-07 mol s^-1 g^-1